Pathway figure: KEGG pathway map showing the differentially spliced genes within the adrenergic signaling pathway in the heart
Paper: Alternative Splicing Analysis Reveals Adrenergic Signaling as a Novel Target for Protein Arginine Methyltransferase 5 (PRMT5) in the Heart. Shouye Jiao, et al. Int J Mol Sci. 2025 Mar;26(5). PMC11899901, F4
Automatic matches of the figure's words to Homo sapiens gene names (unchecked): SCN1B, RYR2, PLN, TNC, GNAS, ADCY6, TPM2, MYL2, CACNA1C, CACNA2D1

Caption: KEGG pathway map showing the differentially spliced genes within the adrenergic signaling pathway in the heart. Differentially spliced genes are colored green
